ATIAS_0.3NETWORK_CLUSTER_33
Arabidopsis thaliana, PlantGSEA

Enriched GO terms: response to heat  from  Atias et al. BMC Syst Biol. 2009; 3: 86

Collection: other

Genes (15):
HSP81-2, AT2G20560, NPR1, WAK1, AT5G51440, WAK2, TIN1, AT5G48570, Fes1A, HSP17.4, AT2G29500, HSP101, AT2G41160, MBF1C, ROF1
